# Pyruvate kinase PKLR (gene PKLR, UniProt Q29536, HMDBP13242); also called Pyruvate kinase isozymes L/R

Organism: Canis lupus familiaris
EC: 2.7.1.40
Specific function: Plays a key role in glycolysis.
Domains: PK (PF00224), PK_C (PF02887)

## Pathways
Biosynthesis of amino acids (map01230); Biosynthesis of cofactors (map01240); Carbon metabolism (map01200); glycolysis; Glycolysis / Gluconeogenesis (map00010); Insulin signaling pathway (map04910); Maturity onset diabetes of the young (map04950); Non-alcoholic fatty liver disease (map04932); Purine metabolism (map00230); Pyruvate metabolism (map00620); Type II diabetes mellitus (map04930)

## Gene Ontology
Biological process: cellular response to insulin stimulus; glycolysis
Cellular component: cytoplasm
Molecular function: magnesium ion binding; ATP binding; potassium ion binding; pyruvate kinase activity; kinase activity

## References
PMID 16341006, PMID 7520391